Decrease, sox9 expression leads to Facial cartilage structures are reduced in size and morphologically distorted
Key event relationship 2685, AOP-Wiki
Upstream event: Decrease, sox9 expression
Downstream event: Facial cartilage structures are reduced in size and morphologically distorted

Taxa (evidence): zebrafish (high), rat (high), chicken (high), mouse (high), Sebastiscus marmoratus (high)
Life stages: Embryo (high), Development (high)
Sex: Unspecific (high)

Part of:
- Aryl hydrocarbon receptor activation leading to early life stage mortality via sox9 repression induced impeded craniofacial development (AOP 455)

Description:
- Sox9 is an important transcriptional regulator that has been implicated in several functions including craniofacial development, specifically via chondrogenesis or the formation of cartilage structure (Lefebvre and Dvir-Ginzberg 2017).
- Additionally, exposure of different animals to relevant environmental pollutants leads to a significant decrease of sox9 expression (Garcia et al., 2017; Shi et al., 2017; Tussellino et al., 2016).
- This KER provides lines of evidence linking the sox9 repression to alterations in craniofacial development and function.

Weight of evidence:
KER 2685 concordance table: https://aopwiki.org/system/dragonfly/production/2022/10/20/71wqxtrj9g_Concordance_Table_sox9_to_craniofacial_clean.pdf

Biological plausibility:
- Compelling biological plausibility evidence comes from studies in multiple species showing the spatiotemporal expression of sox9 in the developing cartilage structures of the jaw.
- In mice, sox9 mRNA is widely expressed in the condylar anlage and Meckel’s cartilage (Shibata et al. 2006), and the sox9 protein in the tissue layer of secondary cartilage (Hirouchi et al., 2018; Zhang et al., 2013) suggesting roles of sox9 in chondrogenesis. Additionally, sox9 is expressed widely during palatogenesis (Nie 2006; Watanabe et al., 2016), and is also found in the temporomandibular joint of developing mice (TMJ) (Wang et al., 2011). There is a some evidence for sox9 being expressed in the condyle cartilage, as well as the proliferative layer and in the chondrocytes of developing rats (Al-Dujaili et al., 2018; Rabie and Hägg 2002).
- Sox9 is expressed within the developing chondrocytes of rabbits (Huang et al., 2015).
- Sox9 is expressed in the different regions of the jaw cartilage structure of developing chickens (Hu et al., 2008), duck, and quail (Eames and Schneider 2008).
- In zebrafish, sox9b has spatiotemporal expression patterns in and around perichondrial cells (Burns et al., 2015), and generally in the lower jaw region of developing sox9b reporter zebrafish (Garcia et al., 2017) (Burns et al., 2016). Sox9 expression has been detected in the dentition of atlantic salmon as well (Huysseune et al., 2008).
- Compared to mice, sox9 expression was identified earlier in the cranial analgen of opposum embryos demonstrating species-specific sox9 expression spatiotemporal patterns (Wakamatsu et al., 2014).
- Few studies have found evidence for relationships between sox9 and molecular signaling pathways that are important for normal development of the craniofacial region. The lines of evidence provide some mechanisms by which sox9 can be involved when disruption of craniofacial cartilage takes place.
- Fertilized chicken eggs infected with retroviruses coding BMP had sox9 expression induced in different regions of the cartilage structure (Hu et al., 2008).
- Exogenous BMP4 added to mouse mandibular explants leads to induction of sox9 expression within 24 hours (Semba et al., 2000). Similarly rat organ cultures exposed to BMP7 for eight days had significantly increased sox9 expression as well as more bone and cartilage, as well as an induction of chondrocyte proliferation and differentiation (Cowan et al., 2006).
- In mouse and chicken in vitro culture systems, addition of BMP induced chondrogenesis, while epidermal growth factor (EGF) repressed both chondrogenesis and also led to sox9 repression (Nonaka et al., 1999).
- Noggin-soaked beads inserted into stage 15 or stage 20 chicken embryos had increased sox9 expression in the maxillary mesenchyme which was associated with ectopic cartilage growth in the stage 15 embryos, and loss of bones in the stage 20 animals (Celá et al., 2016).
- Fibroblast growth factors (FGFs) which play a fundamental role in cartilage formation were added to chicken pluripotent mesenchymal cells which led to both sox repression as well as depression of cartilage matrix production (Bobick et al., 2007). In the case of one rat study, FGF10 electroporated via an expression vector increased both sox9 expression as well as the size of the Meckel’s cartilage (Terao et al., 2011).
- Condylar cartilage explants cultured with a notch signal inhibitor had sox9 expression increased as well as a decrease of proliferation as measured by cyclic B1 expression (Serrano et al., 2014).
- Wnt signaling inhibited by dickkopf-1 in chicken embryos had sox9 expression downregulated, in addition to defects of the maxilla and hypoplasia of the premaxilla and palatine bones (Shimomura et al., 2019).

Empirical evidence:
Empirical evidence and essentiality of KEup for KEdown to occur
- Developing zebrafish exposed to 1ng/mL TCDD had several deformations in the jaw region including in the Meckel’s cartilage which exhibited decreased calcein staining of calcium, and in the craniofacial skeleton which had reduced ossification of the dermal bones. These deformities were associated with a significant reduction of sox9b expression (Burns et al., 2015; Garcia et al., 2017).
- Developing rockfish exposed to 0.5, 5 and 50nM pyrene had decrease of sox9a expression in the craniofacial skeleton region (such as the Meckel’s cartilage, ceratobranchial and pectoral fin blastemas) in a concentration-dependent manner, as well as severe craniofacial deformities starting at 0.5 nM pyrene exposure (Shi et al., 2012).
- In one study, zebrafish injected with sox9b morpholinos had several jaw malformations by 72 hours post fertilization (hpf). Additionally cartilage staining of the jaw showed that the Meckel’s, palatoquadrate, and ceratohyal cartilages were smaller and malformed compared to control morphants (Xiong et al., 2008). A rescue experiment with sox9b mRNA led to 14% of mRNA-injected animals showing normal jaw phenotype.
- Sox9a morpholino knockdown in zebrafish also led to a blockage of cartilage formation (Koskinen et al., 2009).
- In one study, zebrafish exposed to procymidone (0, 10, 100, and 1000 ng/L) significantly repressed sox9 expression (paralog not mentioned) at the 100 and 1000 ng/L concentrations. Significant lower jaw malformations such as, shortened mandibular arch and lower jaw length, were observed at the same concentrations (Wu et al., 2018).
- Investigations into the mutations in the human sox9 coding sequence have identified two novel deletions in the upstream region associated with pierre robin sequence (PRS) (Gordon et al., 2014).
- Sox9 expression purposely ablated in mouse cranial neural crest cells led to an inactivation of sox9 as well as the absence of the condylar cartilage and TMJ malformations (Wang et al., 2011).
- Parathyroid hormone exposure in mice as well as primary chondrocyte cultures from the mandibular condylar cartilage of mice exposed to the hormone had significantly increased sox9 expression as well as a significant increase in cell proliferation in the cartilage and cartilage thickness (Dutra et al., 2021).
- Intermittent hypoxia exposure-induced underdeveloped mandibular ramus and condyles is associated with downregulation of sox9 expression in rats (Lekvijittada et al., 2021). Similarly intermittent nasal obstruction (mouth breathing) in four-week-old rats let to a decrease of sox9 expression in the mesenchymal stem cells of the condylar cartilage, as well as all mandibular parameters being significantly smaller (Wang et al., 2019). However no differences in proliferative ability was seen.
- Mice with altered functional loading had a loss of condylar cartilage, loss of density of mandibular condylar subchondral bone, as well as a decrease in early chondrocyte differentiation, all of which were associated with a decrease in sox9 expression in the jaw region (Chen et al., 2011; Chen et al., 2009). On the other hand, repeated mechanical loading applied to rats had increased sox9 expression as well as a promotion of condylar cartilage growth (Ng et al. 2006).

Uncertainties and inconsistencies:
- Few studies have showed an opposite relationship between sox9 expression and the size of cartilage structures.
- Conditional knockout of setdb1 (histone methyltransferase) specifically in the murine Meckel’s cartilage led to and enlargement of the cartilage structure as well as the proliferation of chondrocytes, however, sox9 expression was significantly repressed (Yahiro et al., 2017).
- Experimental unilateral anterior crossbite created in rats led to decreased ratio of the hypertrophic cartilage layer in the experiment group, which was evidence for obvious cartilage degradation. This was accompanied by induction of sox9 expression (Zhang et al., 2013b).
- One recent zebrafish study using the CRISPR-Cas9 tool, demonstrated that sox9a but not sox9b was required for normal cartilage development (Lin et al., 2021). This is inconsistent with all previous research showing the importance of both sox9a and sox9b for cartilage development in zebrafish.

Quantitative understanding:
- Morpholino knockdown of sox9b in developing zebrafish is sufficient to lead to jaw malformations with reduced cartilage structure. Additionally, sox9b heterozygous zebrafish have normal jaw development indicating that there is a threshold for sox9b expression above which jaw can develop normally (Xiong et al., 2008).

Taxonomic applicability:
- Evidence suggests that sox9 and its function in craniofacial development (and thus its repression leading to craniofacial malformations), is an evolutionarily conserved phenomenon. This relationship appears to exist in almost all vertebrates and invertebrates that encode one or more versions of the sox9 gene.

References:
Al-Dujaili M, Milne TJ, Cannon RD, Farella M. 2018. Postnatal expression of chondrogenic and osteogenic regulatory factor mrna in the rat condylar cartilage. Arch Oral Biol. 93:126-132.
Bobick BE, Thornhill TM, Kulyk WM. 2007. Fibroblast growth factors 2, 4, and 8 exert both negative and positive effects on limb, frontonasal, and mandibular chondrogenesis via mek-erk activation. J Cell Physiol. 211(1):233-243.
Burns FR, Lanham KA, Xiong KM, Gooding AJ, Peterson RE, Heideman W. 2016. Analysis of the zebrafish sox9b promoter: Identification of elements that recapitulate organ-specific expression of sox9b. Gene. 578(2):281-289.
Burns FR, Peterson RE, Heideman W. 2015. Dioxin disrupts cranial cartilage and dermal bone development in zebrafish larvae. Aquat Toxicol. 164:52-60.
Celá P, Buchtová M, Veselá I, Fu K, Bogardi JP, Song Y, Barlow A, Buxton P, Medalová J, Francis-West P et al. 2016. Bmp signaling regulates the fate of chondro-osteoprogenitor cells in facial mesenchyme in a stage-specific manner. Dev Dyn. 245(9):947-962.
Chen J, Sobue T, Utreja A, Kalajzic Z, Xu M, Kilts T, Young M, Wadhwa S. 2011. Sex differences in chondrocyte maturation in the mandibular condyle from a decreased occlusal loading model. Calcif Tissue Int. 89(2):123-129.
Chen J, Sorensen KP, Gupta T, Kilts T, Young M, Wadhwa S. 2009. Altered functional loading causes differential effects in the subchondral bone and condylar cartilage in the temporomandibular joint from young mice. Osteoarthritis Cartilage. 17(3):354-361.
Cowan CM, Cheng S, Ting K, Soo C, Walder B, Wu B, Kuroda S, Zhang X. 2006. Nell-1 induced bone formation within the distracted intermaxillary suture. Bone. 38(1):48-58.
Dutra EH, O'Brien MH, Chen PJ, Wei M, Yadav S. 2021. Intermittent parathyroid hormone [1-34] augments chondrogenesis of the mandibular condylar cartilage of the temporomandibular joint. Cartilage. 12(4):475-483.
Eames BF, Schneider RA. 2008. The genesis of cartilage size and shape during development and evolution. Development. 135(23):3947-3958.
Garcia GR, Goodale BC, Wiley MW, La Du JK, Hendrix DA, Tanguay RL. 2017. In vivo characterization of an ahr-dependent long noncoding rna required for proper sox9b expression. Mol Pharmacol. 91(6):609-619.
Gordon CT, Attanasio C, Bhatia S, Benko S, Ansari M, Tan TY, Munnich A, Pennacchio LA, Abadie V, Temple IK et al. 2014. Identification of novel craniofacial regulatory domains located far upstream of sox9 and disrupted in pierre robin sequence. Hum Mutat. 35(8):1011-1020.
Hirouchi H, Kitamura K, Yamamoto M, Odaka K, Matsunaga S, Sakiyama K, Abe S. 2018. Developmental characteristics of secondary cartilage in the mandibular condyle and sphenoid bone in mice. Arch Oral Biol. 89:84-92.
Hu D, Colnot C, Marcucio RS. 2008. Effect of bone morphogenetic protein signaling on development of the jaw skeleton. Dev Dyn. 237(12):3727-3737.
Huang L, Li M, Li H, Yang C, Cai X. 2015. Study of differential properties of fibrochondrocytes and hyaline chondrocytes in growing rabbits. Br J Oral Maxillofac Surg. 53(2):187-193.
Huysseune A, Takle H, Soenens M, Taerwe K, Witten PE. 2008. Unique and shared gene expression patterns in atlantic salmon (salmo salar) tooth development. Dev Genes Evol. 218(8):427-437.
Koskinen J, Karlsson J, Olsson PE. 2009. Sox9a regulation of ff1a in zebrafish (danio rerio) suggests an involvement of ff1a in cartilage development. Comp Biochem Physiol A Mol Integr Physiol. 153(1):39-43.
Lefebvre V, Dvir-Ginzberg M. 2017. Sox9 and the many facets of its regulation in the chondrocyte lineage. Connect Tissue Res. 58(1):2-14.
Lekvijittada K, Hosomichi J, Maeda H, Hong H, Changsiripun C, Kuma YI, Oishi S, Suzuki JI, Yoshida KI, Ono T. 2021. Intermittent hypoxia inhibits mandibular cartilage growth with reduced tgf-β and sox9 expressions in neonatal rats. Sci Rep. 11(1):1140.
Lin Q, He Y, Gui J-F, Mei J. 2021. Sox9a, not sox9b is required for normal cartilage development in zebrafish. Aquaculture and Fisheries. 6(3):254-259.
Ng AF, Yang YO, Wong RW, Hägg EU, Rabie AB. 2006. Factors regulating condylar cartilage growth under repeated load application. Front Biosci. 11:949-954.
Nie X. 2006. Sox9 mrna expression in the developing palate and craniofacial muscles and skeletons. Acta Odontol Scand. 64(2):97-103.
Nonaka K, Shum L, Takahashi I, Takahashi K, Ikura T, Dashner R, Nuckolls GH, Slavkin HC. 1999. Convergence of the bmp and egf signaling pathways on smad1 in the regulation of chondrogenesis. Int J Dev Biol. 43(8):795-807.
Rabie AB, Hägg U. 2002. Factors regulating mandibular condylar growth. Am J Orthod Dentofacial Orthop. 122(4):401-409.
Semba I, Nonaka K, Takahashi I, Takahashi K, Dashner R, Shum L, Nuckolls GH, Slavkin HC. 2000. Positionally-dependent chondrogenesis induced by bmp4 is co-regulated by sox9 and msx2. Dev Dyn. 217(4):401-414.
Serrano MJ, So S, Hinton RJ. 2014. Roles of notch signalling in mandibular condylar cartilage. Arch Oral Biol. 59(7):735-740.
Shi G, Cui Q, Pan Y, Sheng N, Sun S, Guo Y, Dai J. 2017. 6:2 chlorinated polyfluorinated ether sulfonate, a pfos alternative, induces embryotoxicity and disrupts cardiac development in zebrafish embryos. Aquat Toxicol. 185:67-75.
Shi X, He C, Zuo Z, Li R, Chen D, Chen R, Wang C. 2012. Pyrene exposure influences the craniofacial cartilage development of sebastiscus marmoratus embryos. Mar Environ Res. 77:30-34.
Shibata S, Suda N, Suzuki S, Fukuoka H, Yamashita Y. 2006. An in situ hybridization study of runx2, osterix, and sox9 at the onset of condylar cartilage formation in fetal mouse mandible. J Anat. 208(2):169-177.
Shimomura T, Kawakami M, Tatsumi K, Tanaka T, Morita-Takemura S, Kirita T, Wanaka A. 2019. The role of the wnt signaling pathway in upper jaw development of chick embryo. Acta Histochem Cytochem. 52(1):19-26.
Terao F, Takahashi I, Mitani H, Haruyama N, Sasano Y, Suzuki O, Takano-Yamamoto T. 2011. Fibroblast growth factor 10 regulates meckel's cartilage formation during early mandibular morphogenesis in rats. Dev Biol. 350(2):337-347.
Tussellino M, Ronca R, Carotenuto R, Pallotta MM, Furia M, Capriglione T. 2016. Chlorpyrifos exposure affects fgf8, sox9, and bmp4 expression required for cranial neural crest morphogenesis and chondrogenesis in xenopus laevis embryos. Environ Mol Mutagen. 57(8):630-640.
Wakamatsu Y, Nomura T, Osumi N, Suzuki K. 2014. Comparative gene expression analyses reveal heterochrony for sox9 expression in the cranial neural crest during marsupial development. Evol Dev. 16(4):197-206.
Wang X, Sun H, Zhu Y, Tang Y, Xue X, Nie P, Zhu M, Wang B. 2019. Bilateral intermittent nasal obstruction in adolescent rats leads to the growth defects of mandibular condyle. Arch Oral Biol. 106:104473.
Wang Y, Liu C, Rohr J, Liu H, He F, Yu J, Sun C, Li L, Gu S, Chen Y. 2011. Tissue interaction is required for glenoid fossa development during temporomandibular joint formation. Dev Dyn. 240(11):2466-2473.
Watanabe M, Kawasaki K, Kawasaki M, Portaveetus T, Oommen S, Blackburn J, Nagai T, Kitamura A, Nishikawa A, Kodama Y et al. 2016. Spatio-temporal expression of sox genes in murine palatogenesis. Gene Expr Patterns. 21(2):111-118.
Wu Y, Zuo Z, Chen M, Zhou Y, Yang Q, Zhuang S, Wang C. 2018. The developmental effects of low-level procymidone towards zebrafish embryos and involved mechanism. Chemosphere. 193:928-935.
Xiong KM, Peterson RE, Heideman W. 2008. Aryl hydrocarbon receptor-mediated down-regulation of sox9b causes jaw malformation in zebrafish embryos. Mol Pharmacol. 74(6):1544-1553.
Yahiro K, Higashihori N, Moriyama K. 2017. Histone methyltransferase setdb1 is indispensable for meckel's cartilage development. Biochem Biophys Res Commun. 482(4):883-888.
Zhang H, Zhao X, Zhang Z, Chen W, Zhang X. 2013a. An immunohistochemistry study of sox9, runx2, and osterix expression in the mandibular cartilages of newborn mouse. Biomed Res Int. 2013:265380.
Zhang X, Dai J, Lu L, Zhang J, Zhang M, Wang Y, Guo M, Wang X, Wang M. 2013b. Experimentally created unilateral anterior crossbite induces a degenerative ossification phenotype in mandibular condyle of growing sprague-dawley rats. J Oral Rehabil. 40(7):500-508.